Complex: RNA endonuclease (SEN2deltaEx8, SEN54, CLP1)
Species: Homo sapiens
Database: CORUM
Description: The complex formed with variant SEN2deltaEx8 does not properly cleave pre-tRNAs, although it does retain endonucleolytic activity. It is likely that the SEN2deltaEx8-containing complex is not a tRNA splicing endonuclease but is responsible for processing as yet unknown RNA substrates. TSEN2 is an alternatively spliced gene. SEN2deltaEx8 is the splice variant lacking exon 8.
Functions: endonuclease activity; nucleus
Cell line: in vitro
Purification: affinity chromatography technology
Reference: PMID 15109492

Subunits (3):
- TSEN2 (tRNA splicing endonuclease subunit 2): tRNA-splicing endonuclease subunit Sen2
- TSEN54 (tRNA splicing endonuclease subunit 54): tRNA-splicing endonuclease subunit Sen54
- CLP1 (cleavage factor polyribonucleotide kinase subunit 1): Polyribonucleotide 5'-hydroxyl-kinase Clp1
